A biochemical reaction

Equation:
1,1'-Dihydroxylycopene <=> 1-Hydroxy-1,2-dihydrolycopene + H2O

Compounds:
- H2O (C00001, H2O)
- 1-Hydroxy-1,2-dihydrolycopene (C19795, C40H58O)
- 1,1'-Dihydroxylycopene (C19894, C40H60O2)

Substrate-product pairs:
- 1-Hydroxy-1,2-dihydrolycopene / 1,1'-Dihydroxylycopene (RC00966)

The reaction described above: 1,1'-dihydroxy-1,1',2,2'-tetrahydrolycopene hydro-lyase (1-hydroxy-1,2-dihydrolycopene-forming)
KEGG reaction R09790

Enzymes:
- carotenoid 1,2-hydratase (EC 4.2.1.131)

Orthologs:
- carotenoid 1,2-hydratase (crtC, K09844)

Cross-references:
- RHEA: 31614
